Ethanol
Xenopus laevis, Comparative Toxicogenomics Database, MeSH D000431

Ethanol results in increased activity of protein:
- HSF1 (PMID 9551088)

Ethanol results in increased expression of mRNA:
- HSP70 (PMID 16861019)
